Protein: FOSL1 (FOS like 1, AP-1 transcription factor subunit)
Species: Homo sapiens
Database: PhosphoSitePlus regulatory sites
Protein type: DNA-binding; Transcription factor
UniProt: P15407

Modified sites with a known effect (7):
- K116 acetylation: RVRRERNkLAAAKCR | domain bZIP_1 | function: molecular association, regulation | process: cell growth, inhibited; transcription, inhibited | other binding: DNA (disrupted) | note: deacetylation of K116 resulted in an increase of FOSL1 transcriptional activity.; NANOG is a key downstream effector of IL-6/STAT3/FRA1 | PMID 30804456; 37642779
- T217 phosphorylation: LEPEALHtPTLMTTP | function: protein stabilization | process: cell motility, induced; transcription, induced | PMID 17371847; 27816489
- T223 phosphorylation: HTPTLMTtPSLTPFT | function: protein stabilization | PMID 17371847; 22286759
- T227 phosphorylation: LMTTPSLtPFTPSLV | process: cell motility, induced; transcription, induced | PMID 27816489
- T230 phosphorylation: TPSLTPFtPSLVFTY | function: protein stabilization | PMID 22286759
- S252 phosphorylation: ASAHRKSsSSSGDPS | function: molecular association, regulation; protein stabilization | process: carcinogenesis, induced; cell motility, induced; cell growth, induced; cytoskeletal reorganization | protein binding: AXL (induced) | PMID 17371847; 21822309; 22286759
- S265 phosphorylation: PSSDPLGsPTLLAL_ | function: molecular association, regulation; protein stabilization | process: carcinogenesis, induced; cell motility, induced; cell growth, induced; cytoskeletal reorganization | protein binding: AXL (induced) | PMID 17371847; 21822309; 22286759
